Proteins with ER retention sequences

Organism: Plasmodium falciparum 3D7
Source: Malaria Parasite Metabolic Pathways (MPMP)

Category: Physiology > Intracellular traffic

Roles in the map and the genes that fill them:
- PF3D7_1108600: endoplasmic reticulum-resident calcium binding protein
- PF3D7_1344200: PfHsp70-y
- PF3D7_0917900: PfHsp70-2
- PF3D7_1222300: endoplasmin, putative
- PF3D7_1115600: peptidyl-prolyl cis-trans isomerase
- PF3D7_0827900: protein disulfide isomerase
- PF3D7_1472600: protein disulfide-isomerase
- PF3D7_1108700: heat shock protein 40, type ii
- PF3D7_0309100
- PF3D7_1322000: nucleoside-diphosphatase, putative
- PF3D7_1010700: dolichyl-phosphate-mannose-protein mannosyltransferase, putative
- PF3D7_1104400
- PF3D7_1404900: conserved Plasmodium protein, unknown function
